Curated chemical-gene interactions, Comparative Toxicogenomics Database (part 10 of 18)
Organism: Rattus norvegicus

- olmesartan inhibits the reaction [the compound results in increased activity of MPO protein] (PMID 24144775)
- olmesartan inhibits the reaction [Fish Oils inhibits the reaction [the compound results in increased activity of MPO protein]] (PMID 24144775)
- Telmisartan inhibits the reaction [the compound results in increased activity of MPO protein] (PMID 26929000)
- schizandrin B inhibits the reaction [the compound results in decreased expression of MPST mRNA] (PMID 31150632)
- schizandrin B inhibits the reaction [the compound results in decreased expression of MPV17L mRNA] (PMID 31150632)
- schizandrin B inhibits the reaction [the compound results in decreased expression of MRPL11 mRNA] (PMID 31150632)
- schizandrin B inhibits the reaction [the compound results in decreased expression of MRPL14 mRNA] (PMID 31150632)
- schizandrin B inhibits the reaction [the compound results in decreased expression of MRPL2 mRNA] (PMID 31150632)
- schizandrin B inhibits the reaction [the compound results in increased expression of MRPL47 mRNA] (PMID 31150632)
- schizandrin B inhibits the reaction [the compound results in increased expression of MRPS10 mRNA] (PMID 31150632)
- schizandrin B inhibits the reaction [the compound results in increased expression of MRPS2 mRNA] (PMID 31150632)
- schizandrin B inhibits the reaction [the compound results in decreased expression of MRPS21 mRNA] (PMID 31150632)
- schizandrin B inhibits the reaction [the compound results in decreased expression of MRPS24 mRNA] (PMID 31150632)
- schizandrin B inhibits the reaction [the compound results in increased expression of MRTO4 mRNA] (PMID 31150632)
- schizandrin B inhibits the reaction [the compound results in increased expression of MSANTD3 mRNA] (PMID 31150632)
- schizandrin B inhibits the reaction [the compound results in increased expression of MSC mRNA] (PMID 31150632)
- schizandrin B inhibits the reaction [the compound results in decreased expression of MSH3 mRNA] (PMID 31150632)
- Y 27632 inhibits the reaction [the compound results in increased phosphorylation of MSN protein] (PMID 30783172)
- schizandrin B inhibits the reaction [the compound results in increased expression of MST1R mRNA] (PMID 31150632)
- schizandrin B inhibits the reaction [the compound results in decreased expression of MTARC1 mRNA] (PMID 31150632)
- schizandrin B inhibits the reaction [the compound results in decreased expression of MTARC2 mRNA] (PMID 31150632)
- schizandrin B inhibits the reaction [the compound results in decreased expression of MTCH2 mRNA] (PMID 31150632)
- schizandrin B inhibits the reaction [the compound results in decreased expression of MTERF2 mRNA] (PMID 31150632)
- schizandrin B inhibits the reaction [the compound results in increased expression of MTHFD2 mRNA] (PMID 31150632)
- schizandrin B inhibits the reaction [the compound results in decreased expression of MTHFS mRNA] (PMID 31150632)
- schizandrin B inhibits the reaction [the compound results in decreased expression of MTMR7 mRNA] (PMID 31150632)
- schizandrin B inhibits the reaction [the compound results in increased expression of MTPAP mRNA] (PMID 31150632)
- schizandrin B inhibits the reaction [the compound results in decreased expression of MTSS1 mRNA] (PMID 31150632)
- schizandrin B inhibits the reaction [the compound results in decreased expression of MTURN mRNA] (PMID 31150632)
- schizandrin B inhibits the reaction [the compound results in decreased expression of MUG1 mRNA] (PMID 31150632)
- schizandrin B inhibits the reaction [the compound results in decreased expression of MUG2 mRNA] (PMID 31150632)
- schizandrin B inhibits the reaction [the compound results in increased expression of MVB12B mRNA] (PMID 31150632)
- schizandrin B inhibits the reaction [the compound results in decreased expression of MX2 mRNA] (PMID 31150632)
- schizandrin B inhibits the reaction [the compound results in decreased expression of MXD4 mRNA] (PMID 31150632)
- schizandrin B inhibits the reaction [the compound results in increased expression of MYBBP1A mRNA] (PMID 31150632)
- hesperetin analog inhibits the reaction [the compound results in increased expression of MYC protein] (PMID 27818223)
- schizandrin B inhibits the reaction [the compound results in increased expression of MYC mRNA] (PMID 31150632)
- Chlorogenic Acid inhibits the reaction [the compound results in increased expression of MYD88 mRNA] (PMID 23146752)
- Chlorogenic Acid inhibits the reaction [the compound results in increased expression of MYD88 protein] (PMID 23146752)
- schizandrin B inhibits the reaction [the compound results in increased expression of MYH1 mRNA] (PMID 31150632)
- schizandrin B inhibits the reaction [the compound results in increased expression of MYH4 mRNA] (PMID 31150632)
- schizandrin B inhibits the reaction [the compound results in increased expression of MYH7 mRNA] (PMID 31150632)
- schizandrin B inhibits the reaction [the compound results in increased expression of MYH9 mRNA] (PMID 31150632)
- schizandrin B inhibits the reaction [the compound results in increased expression of MYL12A mRNA] (PMID 31150632)
- schizandrin B inhibits the reaction [the compound results in decreased expression of MYLK mRNA] (PMID 31150632)
- schizandrin B inhibits the reaction [the compound results in increased expression of MYO10 mRNA] (PMID 31150632)
- schizandrin B inhibits the reaction [the compound results in decreased expression of MYO7A mRNA] (PMID 31150632)
- schizandrin B inhibits the reaction [the compound results in increased expression of MYRIP mRNA] (PMID 31150632)
- schizandrin B inhibits the reaction [the compound results in increased expression of MZT1 mRNA] (PMID 31150632)
- schizandrin B inhibits the reaction [the compound results in decreased expression of N4BP2 mRNA] (PMID 31150632)
- schizandrin B inhibits the reaction [the compound results in increased expression of NAA25 mRNA] (PMID 31150632)
- schizandrin B inhibits the reaction [the compound results in increased expression of NAA50 mRNA] (PMID 31150632)
- schizandrin B inhibits the reaction [the compound results in decreased expression of NAA60 mRNA] (PMID 31150632)
- schizandrin B inhibits the reaction [the compound results in decreased expression of NAALADL2 mRNA] (PMID 31150632)
- schizandrin B inhibits the reaction [the compound results in decreased expression of NADK2 mRNA] (PMID 31150632)
- schizandrin B inhibits the reaction [the compound results in increased expression of NAF1 mRNA] (PMID 31150632)
- schizandrin B inhibits the reaction [the compound results in decreased expression of NAGA mRNA] (PMID 31150632)
- schizandrin B inhibits the reaction [the compound results in decreased expression of NAGPA mRNA] (PMID 31150632)
- schizandrin B inhibits the reaction [the compound results in decreased expression of NAGS mRNA] (PMID 31150632)
- schizandrin B inhibits the reaction [the compound results in increased expression of NAP1L1 mRNA] (PMID 31150632)
- schizandrin B inhibits the reaction [the compound results in decreased expression of NAPRT mRNA] (PMID 31150632)
- schizandrin B inhibits the reaction [the compound results in decreased expression of NARF mRNA] (PMID 31150632)
- schizandrin B inhibits the reaction [the compound results in increased expression of NARS1 mRNA] (PMID 31150632)
- schizandrin B inhibits the reaction [the compound results in decreased expression of NAT8 mRNA] (PMID 31150632)
- schizandrin B inhibits the reaction [the compound results in decreased expression of NAV3 mRNA] (PMID 31150632)
- schizandrin B inhibits the reaction [the compound results in increased expression of NCDN mRNA] (PMID 31150632)
- schizandrin B inhibits the reaction [the compound results in increased expression of NCK2 mRNA] (PMID 31150632)
- schizandrin B inhibits the reaction [the compound results in increased expression of NCL-PS1 mRNA] (PMID 31150632)
- schizandrin B inhibits the reaction [the compound results in decreased expression of NCOA2 mRNA] (PMID 31150632)
- schizandrin B inhibits the reaction [the compound results in decreased expression of ND4 mRNA] (PMID 31150632)
- schizandrin B inhibits the reaction [the compound results in decreased expression of ND4L mRNA] (PMID 31150632)
- schizandrin B inhibits the reaction [the compound results in increased expression of NDRG1 mRNA] (PMID 31150632)
- schizandrin B inhibits the reaction [the compound results in decreased expression of NDRG2 mRNA] (PMID 31150632)
- schizandrin B inhibits the reaction [the compound results in decreased expression of NDST2 mRNA] (PMID 31150632)
- schizandrin B inhibits the reaction [the compound results in decreased expression of NDUFA2 mRNA] (PMID 31150632)
- schizandrin B inhibits the reaction [the compound results in decreased expression of NDUFA8 mRNA] (PMID 31150632)
- schizandrin B inhibits the reaction [the compound results in decreased expression of NDUFA9 mRNA] (PMID 31150632)
- schizandrin B inhibits the reaction [the compound results in increased expression of NDUFAF4 mRNA] (PMID 31150632)
- schizandrin B inhibits the reaction [the compound results in decreased expression of NDUFB1 mRNA] (PMID 31150632)
- schizandrin B inhibits the reaction [the compound results in decreased expression of NDUFB4 mRNA] (PMID 31150632)
- schizandrin B inhibits the reaction [the compound results in decreased expression of NDUFC1 mRNA] (PMID 31150632)
- schizandrin B inhibits the reaction [the compound results in decreased expression of NDUFS1 mRNA] (PMID 31150632)
- schizandrin B inhibits the reaction [the compound results in decreased expression of NDUFS5 mRNA] (PMID 31150632)
- schizandrin B inhibits the reaction [the compound results in decreased expression of NDUFS7 mRNA] (PMID 31150632)
- schizandrin B inhibits the reaction [the compound results in decreased expression of NDUFV3-PS1 mRNA] (PMID 31150632)
- schizandrin B inhibits the reaction [the compound results in decreased expression of NEDD9 mRNA] (PMID 31150632)
- schizandrin B inhibits the reaction [the compound results in decreased expression of NEIL1 mRNA] (PMID 31150632)
- schizandrin B inhibits the reaction [the compound results in increased expression of NEK6 mRNA] (PMID 31150632)
- schizandrin B inhibits the reaction [the compound results in decreased expression of NELFCD mRNA] (PMID 31150632)
- schizandrin B inhibits the reaction [the compound results in decreased expression of NEU2 mRNA] (PMID 31150632)
- schizandrin B inhibits the reaction [the compound results in decreased expression of NEURL2 mRNA] (PMID 31150632)
- schizandrin B inhibits the reaction [the compound results in increased expression of NEURL3 mRNA] (PMID 31150632)
- schizandrin B inhibits the reaction [the compound results in decreased expression of NFATC4 mRNA] (PMID 31150632)
- alogliptin inhibits the reaction [[Diethylnitrosamine co-treated with the compound] results in decreased expression of NFE2L2 protein] (PMID 33840231)
- alogliptin promotes the reaction [taxifolin inhibits the reaction [[Diethylnitrosamine co-treated with the compound] results in decreased expression of NFE2L2 protein]] (PMID 33840231)
- [the compound co-treated with Diethylnitrosamine] results in decreased expression of NFE2L2 mRNA (PMID 28935427)
- [the compound co-treated with Diethylnitrosamine] results in decreased expression of NFE2L2 protein (PMID 28935427)
- the compound results in decreased expression of and affects the localization of NFE2L2 protein (PMID 24293383)
- diallyl disulfide inhibits the reaction [the compound results in decreased expression of and affects the localization of NFE2L2 protein] (PMID 24293383)
- [Diethylnitrosamine co-treated with the compound] results in decreased expression of NFE2L2 protein (PMID 33840231)
- Ellagic Acid inhibits the reaction [the compound results in decreased expression of NFE2L2 protein] (PMID 35236242)
- Hesperidin inhibits the reaction [[the compound co-treated with Diethylnitrosamine] results in decreased expression of NFE2L2 mRNA] (PMID 28935427)
- Hesperidin inhibits the reaction [[the compound co-treated with Diethylnitrosamine] results in decreased expression of NFE2L2 protein] (PMID 28935427)
- [Ketoconazole co-treated with the compound] results in increased expression of NFE2L2 protein (PMID 31168027)
- puerarin inhibits the reaction [the compound affects the localization of NFE2L2 protein] (PMID 24975872)
- taxifolin inhibits the reaction [[Diethylnitrosamine co-treated with the compound] results in decreased expression of NFE2L2 protein] (PMID 33840231)
- taxifolin promotes the reaction [alogliptin inhibits the reaction [[Diethylnitrosamine co-treated with the compound] results in decreased expression of NFE2L2 protein]] (PMID 33840231)
- schizandrin B inhibits the reaction [the compound results in decreased expression of NFIA mRNA] (PMID 31150632)
- schizandrin B inhibits the reaction [the compound results in decreased expression of NFIB mRNA] (PMID 31150632)
- boldine inhibits the reaction [the compound results in increased expression of NFKB1 mRNA] (PMID 38500399)
- the compound results in increased activity of [NFKB1 protein binds to RELA protein] (PMID 17429801)
- the compound results in increased expression of [NFKB1 protein binds to RELA protein] (PMID 8825185)
- schizandrin B inhibits the reaction [the compound results in increased expression of NFKB2 mRNA] (PMID 31150632)
- the compound results in decreased expression of and results in increased phosphorylation of NFKBIA protein (PMID 23146752)
- Chlorogenic Acid inhibits the reaction [the compound results in decreased expression of and results in increased phosphorylation of NFKBIA protein] (PMID 23146752)
- saikosaponin D inhibits the reaction [the compound results in decreased expression of NFKBIA protein] (PMID 17278221)
- Thalidomide inhibits the reaction [the compound results in decreased expression of NFKBIA protein] (PMID 16943688)
- schizandrin B inhibits the reaction [the compound results in increased expression of NFXL1 mRNA] (PMID 31150632)
- schizandrin B inhibits the reaction [the compound results in increased expression of NGDN mRNA] (PMID 31150632)
- schizandrin B inhibits the reaction [the compound results in decreased expression of NGEF mRNA] (PMID 31150632)
- schizandrin B inhibits the reaction [the compound results in decreased expression of NGFR mRNA] (PMID 31150632)
- schizandrin B inhibits the reaction [the compound results in increased expression of NHSL3 mRNA] (PMID 31150632)
- schizandrin B inhibits the reaction [the compound results in increased expression of NIBAN1 mRNA] (PMID 31150632)
- schizandrin B inhibits the reaction [the compound results in decreased expression of NICN1 mRNA] (PMID 31150632)
- schizandrin B inhibits the reaction [the compound results in increased expression of NIFK mRNA] (PMID 31150632)
- schizandrin B inhibits the reaction [the compound results in increased expression of NIP7 mRNA] (PMID 31150632)
- schizandrin B inhibits the reaction [the compound results in decreased expression of NIPSNAP1 mRNA] (PMID 31150632)
- schizandrin B inhibits the reaction [the compound results in decreased expression of NIPSNAP3B mRNA] (PMID 31150632)
- schizandrin B inhibits the reaction [the compound results in decreased expression of NIT2 mRNA] (PMID 31150632)
- schizandrin B inhibits the reaction [the compound results in increased expression of NKAIN1 mRNA] (PMID 31150632)
- schizandrin B inhibits the reaction [the compound results in decreased expression of NKG7 mRNA] (PMID 31150632)
- schizandrin B inhibits the reaction [the compound results in increased expression of NLE1 mRNA] (PMID 31150632)
- schizandrin B inhibits the reaction [the compound results in decreased expression of NLRP12 mRNA] (PMID 31150632)
- [Methionine co-treated with Betaine co-treated with Choline co-treated with Folic Acid] inhibits the reaction [the compound results in increased expression of NLRP3 mRNA] (PMID 39736447)
- schizandrin B inhibits the reaction [the compound results in decreased expression of NLRX1 mRNA] (PMID 31150632)
- schizandrin B inhibits the reaction [the compound results in increased expression of NMD3 mRNA] (PMID 31150632)
- schizandrin B inhibits the reaction [the compound results in decreased expression of NME3 mRNA] (PMID 31150632)
- schizandrin B inhibits the reaction [the compound results in decreased expression of NMRAL1 mRNA] (PMID 31150632)
- schizandrin B inhibits the reaction [the compound results in increased expression of NMT2 mRNA] (PMID 31150632)
- schizandrin B inhibits the reaction [the compound results in decreased expression of NNT mRNA] (PMID 31150632)
- schizandrin B inhibits the reaction [the compound results in increased expression of NOA1 mRNA] (PMID 31150632)
- schizandrin B inhibits the reaction [the compound results in increased expression of NOB1 mRNA] (PMID 31150632)
- schizandrin B inhibits the reaction [the compound results in increased expression of NOC2L mRNA] (PMID 31150632)
- schizandrin B inhibits the reaction [the compound results in increased expression of NOC3L mRNA] (PMID 31150632)
- schizandrin B inhibits the reaction [the compound results in increased expression of NOC4L mRNA] (PMID 31150632)
- schizandrin B inhibits the reaction [the compound results in increased expression of NOL10 mRNA] (PMID 31150632)
- schizandrin B inhibits the reaction [the compound results in increased expression of NOL11 mRNA] (PMID 31150632)
- schizandrin B inhibits the reaction [the compound results in increased expression of NOL3 mRNA] (PMID 31150632)
- schizandrin B inhibits the reaction [the compound results in increased expression of NOL6 mRNA] (PMID 31150632)
- schizandrin B inhibits the reaction [the compound results in increased expression of NOL8 mRNA] (PMID 31150632)
- schizandrin B inhibits the reaction [the compound results in increased expression of NOL9 mRNA] (PMID 31150632)
- schizandrin B inhibits the reaction [the compound results in increased expression of NOLC1 mRNA] (PMID 31150632)
- schizandrin B inhibits the reaction [the compound results in increased expression of NOP14 mRNA] (PMID 31150632)
- schizandrin B inhibits the reaction [the compound results in increased expression of NOP16 mRNA] (PMID 31150632)
- schizandrin B inhibits the reaction [the compound results in increased expression of NOP2 mRNA] (PMID 31150632)
- schizandrin B inhibits the reaction [the compound results in increased expression of NOP56 mRNA] (PMID 31150632)
- schizandrin B inhibits the reaction [the compound results in increased expression of NOP58 mRNA] (PMID 31150632)
- schizandrin B inhibits the reaction [the compound results in increased expression of NOP9 mRNA] (PMID 31150632)
- schizandrin B inhibits the reaction [the compound results in increased expression of NOPCHAP1 mRNA] (PMID 31150632)
- the compound results in increased expression of and results in increased activity of NOS2 protein (PMID 12943827)
- Chlorogenic Acid inhibits the reaction [the compound results in increased expression of NOS2 mRNA] (PMID 23146752)
- Chlorogenic Acid inhibits the reaction [the compound results in increased expression of NOS2 protein] (PMID 23146752)
- Colchicine inhibits the reaction [the compound results in increased expression of NOS2 mRNA] (PMID 23146695)
- Plant Extracts inhibits the reaction [the compound results in increased expression of NOS2 protein] (PMID 22705329)
- puerarin inhibits the reaction [the compound results in increased expression of NOS2 mRNA] (PMID 23146695)
- puerarin inhibits the reaction [the compound results in increased expression of NOS2 protein] (PMID 24975872)
- Quercetin inhibits the reaction [the compound results in increased expression of NOS2 protein] (PMID 12741479)
- S-allylcysteine inhibits the reaction [the compound results in increased expression of NOS2] (PMID 16614485)
- Telmisartan inhibits the reaction [the compound results in increased expression of NOS2 protein] (PMID 26929000)
- Thioctic Acid inhibits the reaction [the compound results in increased expression of NOS2 mRNA] (PMID 29233029)
- the compound results in decreased phosphorylation of and results in decreased activity of NOS3 protein (PMID 18245901)
- the compound results in increased phosphorylation of and results in increased activity of NOS3 protein (PMID 18317400)
- Wortmannin affects the reaction [the compound results in increased phosphorylation of and results in increased activity of NOS3 protein] (PMID 18317400)
- schizandrin B inhibits the reaction [the compound results in decreased expression of NOTUM mRNA] (PMID 31150632)
- schizandrin B inhibits the reaction [the compound results in increased expression of NPLOC4 mRNA] (PMID 31150632)
- schizandrin B inhibits the reaction [the compound results in increased expression of NPM3 mRNA] (PMID 31150632)
- candoxatrilat inhibits the reaction [the compound results in decreased secretion of NPPA protein] (PMID 16449355)
- schizandrin B inhibits the reaction [the compound results in increased expression of NPTX2 mRNA] (PMID 31150632)
- diallyl disulfide inhibits the reaction [the compound results in decreased expression of NQO1 mRNA] (PMID 24293383)
- diallyl disulfide inhibits the reaction [the compound results in decreased expression of NQO1 protein] (PMID 24293383)
- [Ketoconazole co-treated with the compound] results in increased expression of NQO1 mRNA (PMID 31168027)
- puerarin inhibits the reaction [the compound results in decreased expression of NQO1 protein] (PMID 24975872)
- schizandrin B inhibits the reaction [the compound results in decreased expression of NQO2 mRNA] (PMID 31150632)
- schizandrin B inhibits the reaction [the compound results in decreased expression of NR0B2 mRNA] (PMID 31150632)
- schizandrin B inhibits the reaction [the compound results in decreased expression of NR1H3 mRNA] (PMID 31150632)
- 1,3,7,9-tetramethyluric acid inhibits the reaction [[Dietary Fats co-treated with Ethanol co-treated with the compound] results in decreased expression of NR1H4 protein] (PMID 35872049)
- [Dietary Fats co-treated with Ethanol co-treated with the compound] results in decreased expression of NR1H4 protein (PMID 35872049)
- schizandrin B inhibits the reaction [the compound results in decreased expression of NR1I2 mRNA] (PMID 31150632)
- schizandrin B inhibits the reaction [the compound results in increased expression of NR2C2AP mRNA] (PMID 31150632)
- schizandrin B inhibits the reaction [the compound results in decreased expression of NR2F2 mRNA] (PMID 31150632)
- schizandrin B inhibits the reaction [the compound results in decreased expression of NR3C2 mRNA] (PMID 31150632)
- schizandrin B inhibits the reaction [the compound results in decreased expression of NREP mRNA] (PMID 31150632)
- Melatonin inhibits the reaction [the compound results in decreased expression of NRF1 protein] (PMID 26882442)
- schizandrin B inhibits the reaction [the compound results in increased expression of NRF1 mRNA] (PMID 31150632)
- schizandrin B inhibits the reaction [the compound results in increased expression of NRG1 mRNA] (PMID 31150632)
- schizandrin B inhibits the reaction [the compound results in increased expression of NRIP3 mRNA] (PMID 31150632)
- schizandrin B inhibits the reaction [the compound results in decreased expression of NSDHL mRNA] (PMID 31150632)
- schizandrin B inhibits the reaction [the compound results in increased expression of NSFL1C mRNA] (PMID 31150632)
- schizandrin B inhibits the reaction [the compound results in increased expression of NSUN2 mRNA] (PMID 31150632)
- schizandrin B inhibits the reaction [the compound results in increased expression of NT5DC3 mRNA] (PMID 31150632)
- schizandrin B inhibits the reaction [the compound results in decreased expression of NT5E mRNA] (PMID 31150632)
- schizandrin B inhibits the reaction [the compound results in increased expression of NTMT1 mRNA] (PMID 31150632)
- schizandrin B inhibits the reaction [the compound results in decreased expression of NTNG1 mRNA] (PMID 31150632)
- schizandrin B inhibits the reaction [the compound results in decreased expression of NTPCR mRNA] (PMID 31150632)
- schizandrin B inhibits the reaction [the compound results in decreased expression of NUBPL mRNA] (PMID 31150632)
- schizandrin B inhibits the reaction [the compound results in increased expression of NUDCD1 mRNA] (PMID 31150632)
- schizandrin B inhibits the reaction [the compound results in decreased expression of NUDT12 mRNA] (PMID 31150632)
- schizandrin B inhibits the reaction [the compound results in decreased expression of NUDT13 mRNA] (PMID 31150632)
- schizandrin B inhibits the reaction [the compound results in decreased expression of NUDT14 mRNA] (PMID 31150632)
- schizandrin B inhibits the reaction [the compound results in decreased expression of NUDT16 mRNA] (PMID 31150632)
- schizandrin B inhibits the reaction [the compound results in decreased expression of NUDT16L1 mRNA] (PMID 31150632)
- schizandrin B inhibits the reaction [the compound results in decreased expression of NUDT22 mRNA] (PMID 31150632)
- schizandrin B inhibits the reaction [the compound results in decreased expression of NUDT6 mRNA] (PMID 31150632)
- schizandrin B inhibits the reaction [the compound results in increased expression of NUDT9 mRNA] (PMID 31150632)
- schizandrin B inhibits the reaction [the compound results in increased expression of NUFIP1 mRNA] (PMID 31150632)
- schizandrin B inhibits the reaction [the compound results in increased expression of NUP153 mRNA] (PMID 31150632)
- schizandrin B inhibits the reaction [the compound results in increased expression of NUP43 mRNA] (PMID 31150632)
- schizandrin B inhibits the reaction [the compound results in increased expression of NUP54 mRNA] (PMID 31150632)
- schizandrin B inhibits the reaction [the compound results in increased expression of NUP93 mRNA] (PMID 31150632)
- schizandrin B inhibits the reaction [the compound results in increased expression of NVL mRNA] (PMID 31150632)
- schizandrin B inhibits the reaction [the compound results in decreased expression of OAF mRNA] (PMID 31150632)
- schizandrin B inhibits the reaction [the compound results in decreased expression of OARD1 mRNA] (PMID 31150632)
- schizandrin B inhibits the reaction [the compound results in decreased expression of OAS1I mRNA] (PMID 31150632)
- schizandrin B inhibits the reaction [the compound results in decreased expression of OAS2 mRNA] (PMID 31150632)
- schizandrin B inhibits the reaction [the compound results in decreased expression of OAT mRNA] (PMID 31150632)
- schizandrin B inhibits the reaction [the compound results in decreased expression of OAZ1-PS mRNA] (PMID 31150632)
- schizandrin B inhibits the reaction [the compound results in decreased expression of OAZ2 mRNA] (PMID 31150632)
- schizandrin B inhibits the reaction [the compound results in decreased expression of OGT mRNA] (PMID 31150632)
- schizandrin B inhibits the reaction [the compound results in increased expression of OLR1 mRNA] (PMID 31150632)
- schizandrin B inhibits the reaction [the compound results in decreased expression of OLR35 mRNA] (PMID 31150632)
- schizandrin B inhibits the reaction [the compound results in decreased expression of OMA1 mRNA] (PMID 31150632)
- schizandrin B inhibits the reaction [the compound results in decreased expression of ONECUT2 mRNA] (PMID 31150632)
- [the compound co-treated with Azathioprine] results in decreased expression of ORM1 protein (PMID 8614026)
- Dinoprostone inhibits the reaction [the compound results in increased expression of ORM1 mRNA] (PMID 15816358)
- schizandrin B inhibits the reaction [the compound results in decreased expression of OSBPL7 mRNA] (PMID 31150632)
- schizandrin B inhibits the reaction [the compound results in increased expression of OSER1 mRNA] (PMID 31150632)
- schizandrin B inhibits the reaction [the compound results in decreased expression of OSGEPL1 mRNA] (PMID 31150632)
- schizandrin B inhibits the reaction [the compound results in decreased expression of OTC mRNA] (PMID 31150632)
- schizandrin B inhibits the reaction [the compound results in increased expression of OTUD1 mRNA] (PMID 31150632)
- schizandrin B inhibits the reaction [the compound results in increased expression of OTUD6B mRNA] (PMID 31150632)
- schizandrin B inhibits the reaction [the compound results in decreased expression of OXSM mRNA] (PMID 31150632)
- schizandrin B inhibits the reaction [the compound results in decreased expression of P2RX7 mRNA] (PMID 31150632)
- schizandrin B inhibits the reaction [the compound results in decreased expression of P2RY1 mRNA] (PMID 31150632)
- schizandrin B inhibits the reaction [the compound results in decreased expression of P2RY6 mRNA] (PMID 31150632)
- schizandrin B inhibits the reaction [the compound results in increased expression of PA2G4 mRNA] (PMID 31150632)

Compound: Carbon Tetrachloride (MeSH D002251)
